Complex: Dkk1-Lrp6-Kremen2 complex
Organism: Mus musculus
Source: CORUM 5.0

Subunits:
1. Dkk1
2. Kremen2
3. Lrp6